Proposed signaling pathway induced by combination treatment with NB and DOX
TRPM8-regulated calcium mobilization plays a critical role in synergistic chemosensitization of Borneol on Doxorubicin. Haoqiang Lai, et al. Theranostics. 2020;10(22):10154-10170. PMC7481425, Figure 7

The proposed signaling pathway induced by combination treatment with NB and DOX. NB enhances DOX cellular accumulation and augments DNA damage. This activates the p53 pathway and results in activation of the mitochondria-mediated apoptosis pathway through downregulating the Bcl-2/Bax expression ratio. NB also triggers intracellular Ca2+ mobilization through interacting with TRPM8. Ca2+ overproduction may facilitate mitochondrial dysfunction and affect ROS generation. In turn, this can suppress activation of ERK1/2 and AKT, and facilitate p38MAPK and JNK phosphorylation to boost p53 activation and strengthen the effects on apoptosis.
